# Imipramine
KEGG compound C07049

[Properties]
- Formula: C19H24N2
- Exact mass: 280.1939
- Mol weight: 280.41

[Classification]
- Prodrugs [br08324.html]

[Comment]
- Same as: D08070

[Cross-references]
- CAS: 50-49-7
- PubChem: 9261
- ChEBI: 47499
- PDB-CCD: IXX[PDBj]
- J-GLOBAL: J8.587A
